Type: chemical
Organism: Homo sapiens

Targets:
- [this chemical] up-regulates the activity of ADRA2A by chemical activation. PMID 9605427
- [this chemical] up-regulates the activity of ADRA2B by chemical activation. PMID 9605427
- [this chemical] up-regulates the activity of ADRA2C by chemical activation. PMID 9605427

Regulator: Guanfacine
Identifier: CHEBI:5558